Drug: Sulfaethidole (INN)
KEGG drug D02449
Also called: Sul-Spansion (TN)

[Properties]
  Formula: C10H12N4O2S2
  Exact mass: 284.0402
  Mol weight: 284.36

[Efficacy]
  Antibacterial

[Cross-references]
  CAS: 94-19-9
  PubChem: 7849506
  LigandBox: D02449
  NIKKAJI: J182.099K
